Organism: Homo sapiens
Source: UniProt family, family

Members (3):
- ACO1, ACO2, IREB2

Category: Aconitase/IPM isomerase